Pentylenetetrazole (part 1 of 3)
Drosophila melanogaster, Comparative Toxicogenomics Database, MeSH D010433

Pentylenetetrazole affects the expression of mRNA:
- 14-3-3zeta, 5-HT7, ab, Abd-B, abo, Ac3, Acp53C14a, Act57B, Act87E, Adgf-D, AGO1, akirin, AlaRS, alien, alpha-Est3, alpha-Est7, alpha-Man-Ia, Alr, AP-1gamma, AP-2alpha, ara, ArfGAP1, Argk1, ArgRS, ari-1, Art4, Art7, Asator, ase, Atet, Atg7, atms, Awh, B4, bbx, beat-Ia, Best2, betaTub60D, bi, Blm, blp, boi, boss, bou, Brf, brn, Bruce, bs, bt, btd, Btk, btn, bw, by, c(3)G, Cad89D, CanB2, casp, Catsup, caz, CCT3, Cda5, Cdc2rk, Cdep, CenG1A, CheA75a, CHES-1-like, CHKov1, chrb, Cht4, Cip4, CkIIalpha-i1, ClC-b, Clk, clu, Cog3, Cog7, colt, Coq7, Cp190, cpo, Cpr50Ca, Cpr56F, Cpr62Bb, Cpr67B, Cpr78Cb, Cpr97Ea, cpy, CRMP, Crys, CrzR, Csl4, CSN3, Cul5, cutlet, cwo, Cyp28d1, Cyp28d2, Cyp301a1, Cyp313a1, Cyp4ad1, Cyp4d20, Cyp4d21, Cyp4p1, Cyp6a17, Cyp6a18, Cyp9b2, Cyp9f2, danr, Dark, Acbp2, dgo, Dgp-1, Dhod, Dhpr, Dis3, dlg1, DNaseII, dob, dpn, dpp, dpr10, dpr17, dpr18, dpr20, dpr8, Drep3, Drl-2, Drs, ds, Dscam3, dsd, dx, E23, E(bx), Edem1, Edem2, edl, eEFSec, egl, eIF3a, eIF3d1, eIF3j, eIF5B, Elba1, Elp3, emc, Eno, eRF3, ergic53 (PMID 21503142)
- ERR, esg, Ets21C, Ets96B, exd, exex, Exo84, Fas1, fbp, Fer1, Fer2LCH, fidipidine, fkh, FLASH, for, Fpps, fray, frtz, fu, FucTB, fzr, G9a, Gale, Gbeta5, Gclc, Gfat1, Ggamma30A, GluClalpha, Glyp, Gmer, gnu, Gos28, gpp, Gr61a, Gr97a, Grip128, Grip163, Grip71, Grip75, Gtpx, GXIVsPLA2, heix, Hexo1, hfw, His3.3B, hkb, Hmgcr, Hmt4-20, hppy, hpRNA:CR18854, Hr96, hry, Hsc70-4, Hsp68, Hsp83, Hus1-like, hyd, Icmt, Idgf2, Imp, ImpE1, ImpE3, ImpL1, Ip259, IP3K2, Ipk1, Ipp, Ir40a, Ir47a, Irbp, Itgbn, jdp, Jon44E, Jon99Fii, JTBR, Kaz-m1, kek4, kin17, Klp31E, Klp59C, Klp67A, KP78b, Kr, lambdaTry, Lcp3, Lcp65Ac, lectin-24Db, lectin-46Ca, Lgr3, Lim3, Lip1, Lmpt, lncRNA:CR30009, lncRNA:CR32658, lncRNA:CR32730, lncRNA:CR42862, lola, mab-21, mbl, Mcm5, MED18, MED20, MED24, MED25, MED27, Men, Mf, mfrn, mid, Mipp1, mle, mms4, Mnn1, mod, MrgBP, mRpL11, mRpL12, mRpL14, mRpL24, mRpL30, mRpL35, mRpL38, mRpL45, mRpL46, mRpS11, mRpS2, mRpS26, mRpS31, mRpS6, ms(2)35Ci, msd5, mspo, MsrA, mthl2, mus101, mus301, mys, NAAT1, NaCP60E, Neb-cGP, nec, nerfin-1, nes, Nhe2, Nhe3, NimC4, Nipped-A, nkd, Nmda1, nmdyn-D7 (PMID 21503142)
- nonA, nonA-l, NPFR, Nplp1, nrv3, NSD, nub, Nup43, Nup58, nwk, Obp49a, Obp83cd, Obp99b, Octbeta1R, odd, Opa1, Orc6, Osi17, Osi2, Osi7, Osi9, ovo, ox, p120ctn, Pabp2, pan, par-1, Parp1, Pbp45, Pc, Pdf, pdm2, PDZ-GEF, Pepck1, Peritrophin-A, Pfk, Pgant35A, Pgi, Pgk, PH4alphaSG2, Phax, PhKgamma, phr, phr6-4, phtf, phtm, phyl, pim, PIP5K59B, pirk, pit, ple, PlexA, Pli, poe, PolA2, PolD1, Polr2E, PolZ2, Ppa, Ppcs, Prat2, PrBP, Proc, promL, PTP-ER, Ptr, Ptx1, Pvf2, Pym, pyx, qkr58E-2, qua, Rab23, Rab27, Rab39, RanGAP, Ras64B, raw, Rbbp5, Rbf2, Rbp1-like, rdx, RecQ4, regucalcin, RFeSP, Rgk1, Rh4, Rh6, Rheb, rhi, rho-7, RhoGAP1A, RhoGAPp190, r-l, RluA-1, RNF217-AS1, robo2, RPA2, rpk, RpL13, RpL15, RpL28, RpL38, RpL39, RpL5, Rpn9, Rrp6, Rs1, pre-mod(mdg4)-U, pre-mod(mdg4)-X, Sap130, Sc2, Scgbeta, scramb2, se, Sema1a, sens-2, Ser7, sesB, Sgt, shakB, Shc, sick, SIFaR, siz, Sk1, Skp2, slbo, Slbp, sls, SmD1, smp-30, sn, sna, SNF4Agamma, snRNP-U1-70K, SNRPG, Snx3, Sod1, Sodh1, Sodh2, sol, sowah, SPARC, spaw, spel1, spen, Spn43Ad, spn-F (PMID 21503142)
- spz3, Srp9, Srrm1, Sry-alpha, st, stan, step, stwl, Su(P), Surf4, su(sable), sut3, Su(Tpl), SuUR, Su(var)3-3, Syn2, Syt1, Syt12, Syt4, Taf12L, Taf13, Taf8, tap, Tasp1, Tb, Tdc1, Tdg, Tektin-C, teq, tey, TfIIB, Tg, thetaTry, timeout, tinc, Tk, Tnks, Tnpo, Toll-6, Toll-7, Tom70, toy, TpnC25D, TpnC4, TpnC73F, Trf, trh, trp, Tsf3, TSG101, Tsp42Ee, Tsp42Eo, ttm50, ttv, TwdlF, TwdlG, TwdlM, TwdlN, tyn, U2af50, U3-55K, Ube3a, Ubi-p63E, Ugt35B1, Ugt37B1, unc-13, unc-13-4A, Usf, ush, Utx, Uvrag, Vap33, vari, Vha26, Vha44, Vhl, vls, Vps20, Vsp37A, wash, WASp, wgn, wmd, Wnt5, wrd, wupA, Xbp1, yellow-e, yin, YL-1, yuri, zetaTry (PMID 21503142)

Interactions in context:
- [Pentylenetetrazole co-treated with Vigabatrin] affects the expression of AAY mRNA (PMID 21503142)
- [Valproic Acid co-treated with Pentylenetetrazole] affects the expression of AAY mRNA (PMID 21503142)
- [Pentylenetetrazole co-treated with Vigabatrin] affects the expression of ABD-B mRNA (PMID 21503142)
- [Gabapentin co-treated with Pentylenetetrazole] affects the expression of ACCOAS mRNA (PMID 21503142)
- [Pentylenetetrazole co-treated with Vigabatrin] affects the expression of ACCOAS mRNA (PMID 21503142)
- [Valproic Acid co-treated with Pentylenetetrazole] affects the expression of ACCOAS mRNA (PMID 21503142)
- [Pentylenetetrazole co-treated with Vigabatrin] affects the expression of ACER mRNA (PMID 21503142)
- [Gabapentin co-treated with Pentylenetetrazole] affects the expression of ACSL mRNA (PMID 21503142)
- [Pentylenetetrazole co-treated with Vigabatrin] affects the expression of ACSL mRNA (PMID 21503142)
- [Valproic Acid co-treated with Pentylenetetrazole] affects the expression of ACSL mRNA (PMID 21503142)
- [Gabapentin co-treated with Pentylenetetrazole] affects the expression of ACT5C mRNA (PMID 21503142)
- [Pentylenetetrazole co-treated with Vigabatrin] affects the expression of ACT5C mRNA (PMID 21503142)
- [Gabapentin co-treated with Pentylenetetrazole] affects the expression of ACT88F mRNA (PMID 21503142)
- [Pentylenetetrazole co-treated with Vigabatrin] affects the expression of ADH mRNA (PMID 21503142)
- [Gabapentin co-treated with Pentylenetetrazole] affects the expression of AK1 mRNA (PMID 21503142)
- [Pentylenetetrazole co-treated with Vigabatrin] affects the expression of AK2 mRNA (PMID 21503142)
- [Gabapentin co-treated with Pentylenetetrazole] affects the expression of ALDH mRNA (PMID 21503142)
- [Pentylenetetrazole co-treated with Vigabatrin] affects the expression of ALDH mRNA (PMID 21503142)
- [Pentylenetetrazole co-treated with Vigabatrin] affects the expression of ALG-2 mRNA (PMID 21503142)
- [Gabapentin co-treated with Pentylenetetrazole] affects the expression of ALPHA-EST7 mRNA (PMID 21503142)
- [Pentylenetetrazole co-treated with Vigabatrin] affects the expression of ALPHA-EST7 mRNA (PMID 21503142)
- [Pentylenetetrazole co-treated with Vigabatrin] affects the expression of ALPHA-EST8 mRNA (PMID 21503142)
- [Pentylenetetrazole co-treated with Vigabatrin] affects the expression of ALPHASNAP mRNA (PMID 21503142)
- [Gabapentin co-treated with Pentylenetetrazole] affects the expression of ALPHA-SPEC mRNA (PMID 21503142)
- [Pentylenetetrazole co-treated with Vigabatrin] affects the expression of ALPHA-SPEC mRNA (PMID 21503142)
- [Gabapentin co-treated with Pentylenetetrazole] affects the expression of ALPHATUB84D mRNA (PMID 21503142)
- [Pentylenetetrazole co-treated with Vigabatrin] affects the expression of ALY mRNA (PMID 21503142)
- [Pentylenetetrazole co-treated with Vigabatrin] affects the expression of ANK mRNA (PMID 21503142)
- [Gabapentin co-treated with Pentylenetetrazole] affects the expression of ANXB10 mRNA (PMID 21503142)
- [Gabapentin co-treated with Pentylenetetrazole] affects the expression of APLIP1 mRNA (PMID 21503142)
- [Pentylenetetrazole co-treated with Vigabatrin] affects the expression of APLIP1 mRNA (PMID 21503142)
- [Pentylenetetrazole co-treated with Vigabatrin] affects the expression of APOLPP mRNA (PMID 21503142)
- [Pentylenetetrazole co-treated with Vigabatrin] affects the expression of ARF1 mRNA (PMID 21503142)
- [Pentylenetetrazole co-treated with Vigabatrin] affects the expression of ARL1 mRNA (PMID 21503142)
- [Gabapentin co-treated with Pentylenetetrazole] affects the expression of ARL6IP5 mRNA (PMID 21503142)
- [Pentylenetetrazole co-treated with Vigabatrin] affects the expression of ARMI mRNA (PMID 21503142)
- [Gabapentin co-treated with Pentylenetetrazole] affects the expression of AS mRNA (PMID 21503142)
- [Pentylenetetrazole co-treated with Vigabatrin] affects the expression of AS mRNA (PMID 21503142)
- [Pentylenetetrazole co-treated with Vigabatrin] affects the expression of ASAP1 mRNA (PMID 21503142)
- [Pentylenetetrazole co-treated with Vigabatrin] affects the expression of ASPRS mRNA (PMID 21503142)
- [Pentylenetetrazole co-treated with Vigabatrin] affects the expression of ATG8A mRNA (PMID 21503142)
- [Gabapentin co-treated with Pentylenetetrazole] affects the expression of ATPCL mRNA (PMID 21503142)
- [Pentylenetetrazole co-treated with Vigabatrin] affects the expression of ATPSYNO mRNA (PMID 21503142)
- [Pentylenetetrazole co-treated with Vigabatrin] affects the expression of AWD mRNA (PMID 21503142)
- [Pentylenetetrazole co-treated with Vigabatrin] affects the expression of BACE mRNA (PMID 21503142)
- [Pentylenetetrazole co-treated with Vigabatrin] affects the expression of BARAA2 mRNA (PMID 21503142)
- [Pentylenetetrazole co-treated with Vigabatrin] affects the expression of BCD mRNA (PMID 21503142)
- [Valproic Acid co-treated with Pentylenetetrazole] affects the expression of BETAGGT-I mRNA (PMID 21503142)
- [Pentylenetetrazole co-treated with Vigabatrin] affects the expression of BIC mRNA (PMID 21503142)
- [Pentylenetetrazole co-treated with Vigabatrin] affects the expression of BOSS mRNA (PMID 21503142)
- [Pentylenetetrazole co-treated with Vigabatrin] affects the expression of BRN mRNA (PMID 21503142)
- [Pentylenetetrazole co-treated with Vigabatrin] affects the expression of BSG mRNA (PMID 21503142)
- [Pentylenetetrazole co-treated with Vigabatrin] affects the expression of CAD99C mRNA (PMID 21503142)
- [Pentylenetetrazole co-treated with Vigabatrin] affects the expression of CAH1 mRNA (PMID 21503142)
- [Gabapentin co-treated with Pentylenetetrazole] affects the expression of CALR mRNA (PMID 21503142)
- [Pentylenetetrazole co-treated with Vigabatrin] affects the expression of CALR mRNA (PMID 21503142)
- [Valproic Acid co-treated with Pentylenetetrazole] affects the expression of CALR mRNA (PMID 21503142)
- [Gabapentin co-treated with Pentylenetetrazole] affects the expression of CALX mRNA (PMID 21503142)
- [Gabapentin co-treated with Pentylenetetrazole] affects the expression of CAMKI mRNA (PMID 21503142)
- [Pentylenetetrazole co-treated with Vigabatrin] affects the expression of CANB2 mRNA (PMID 21503142)
- [Pentylenetetrazole co-treated with Vigabatrin] affects the expression of CAPT mRNA (PMID 21503142)
- [Pentylenetetrazole co-treated with Vigabatrin] affects the expression of CAT mRNA (PMID 21503142)
- [Gabapentin co-treated with Pentylenetetrazole] affects the expression of CATHD mRNA (PMID 21503142)
- [Pentylenetetrazole co-treated with Vigabatrin] affects the expression of CATHD mRNA (PMID 21503142)
- [Pentylenetetrazole co-treated with Vigabatrin] affects the expression of CATSUP mRNA (PMID 21503142)
- [Pentylenetetrazole co-treated with Vigabatrin] affects the expression of CHAT mRNA (PMID 21503142)
- [Pentylenetetrazole co-treated with Vigabatrin] affects the expression of CHD64 mRNA (PMID 21503142)
- [Pentylenetetrazole co-treated with Vigabatrin] affects the expression of CHI mRNA (PMID 21503142)
- [Pentylenetetrazole co-treated with Vigabatrin] affects the expression of CHICO mRNA (PMID 21503142)
- [Pentylenetetrazole co-treated with Vigabatrin] affects the expression of CHMP1 mRNA (PMID 21503142)
- [Pentylenetetrazole co-treated with Vigabatrin] affects the expression of CHT5 mRNA (PMID 21503142)
- [Gabapentin co-treated with Pentylenetetrazole] affects the expression of CHT6 mRNA (PMID 21503142)
- [Gabapentin co-treated with Pentylenetetrazole] affects the expression of CMPK mRNA (PMID 21503142)
- [Gabapentin co-treated with Pentylenetetrazole] affects the expression of CNI mRNA (PMID 21503142)
- [Pentylenetetrazole co-treated with Vigabatrin] affects the expression of CNI mRNA (PMID 21503142)
- [Gabapentin co-treated with Pentylenetetrazole] affects the expression of CNX99A mRNA (PMID 21503142)
- [Gabapentin co-treated with Pentylenetetrazole] affects the expression of COLT mRNA (PMID 21503142)
- [Valproic Acid co-treated with Pentylenetetrazole] affects the expression of COLT mRNA (PMID 21503142)
- [Pentylenetetrazole co-treated with Vigabatrin] affects the expression of COMM mRNA (PMID 21503142)
- [Gabapentin co-treated with Pentylenetetrazole] affects the expression of CPR12A mRNA (PMID 21503142)
- [Pentylenetetrazole co-treated with Vigabatrin] affects the expression of CPR65AU mRNA (PMID 21503142)
- [Pentylenetetrazole co-treated with Vigabatrin] affects the expression of CPR67B mRNA (PMID 21503142)
- [Valproic Acid co-treated with Pentylenetetrazole] affects the expression of CPR67B mRNA (PMID 21503142)
- [Pentylenetetrazole co-treated with Vigabatrin] affects the expression of CRQ mRNA (PMID 21503142)
- [Gabapentin co-treated with Pentylenetetrazole] affects the expression of CRYS mRNA (PMID 21503142)
- [Pentylenetetrazole co-treated with Vigabatrin] affects the expression of CRYS mRNA (PMID 21503142)
- [Valproic Acid co-treated with Pentylenetetrazole] affects the expression of CRYS mRNA (PMID 21503142)
- [Pentylenetetrazole co-treated with Vigabatrin] affects the expression of CSP mRNA (PMID 21503142)
- [Pentylenetetrazole co-treated with Vigabatrin] affects the expression of CV mRNA (PMID 21503142)
- [Pentylenetetrazole co-treated with Vigabatrin] affects the expression of CYP1 mRNA (PMID 21503142)
- [Gabapentin co-treated with Pentylenetetrazole] affects the expression of CYP28A5 mRNA (PMID 21503142)
- [Pentylenetetrazole co-treated with Vigabatrin] affects the expression of CYP28A5 mRNA (PMID 21503142)
- [Gabapentin co-treated with Pentylenetetrazole] affects the expression of CYP28D1 mRNA (PMID 21503142)
- [Pentylenetetrazole co-treated with Vigabatrin] affects the expression of CYP28D1 mRNA (PMID 21503142)
- [Valproic Acid co-treated with Pentylenetetrazole] affects the expression of CYP28D1 mRNA (PMID 21503142)
- [Pentylenetetrazole co-treated with Vigabatrin] affects the expression of CYP303A1 mRNA (PMID 21503142)
- [Pentylenetetrazole co-treated with Vigabatrin] affects the expression of CYP309A2 mRNA (PMID 21503142)
- [Ethosuximide co-treated with Pentylenetetrazole] affects the expression of CYP313A1 mRNA (PMID 21503142)
- [Gabapentin co-treated with Pentylenetetrazole] affects the expression of CYP313A1 mRNA (PMID 21503142)
- [Pentylenetetrazole co-treated with Vigabatrin] affects the expression of CYP313A1 mRNA (PMID 21503142)
- [Valproic Acid co-treated with Pentylenetetrazole] affects the expression of CYP313A1 mRNA (PMID 21503142)
- [Gabapentin co-treated with Pentylenetetrazole] affects the expression of CYP4AC1 mRNA (PMID 21503142)
- [Pentylenetetrazole co-treated with Vigabatrin] affects the expression of CYP4AC1 mRNA (PMID 21503142)
- [Valproic Acid co-treated with Pentylenetetrazole] affects the expression of CYP4AC1 mRNA (PMID 21503142)
- [Gabapentin co-treated with Pentylenetetrazole] affects the expression of CYP4D20 mRNA (PMID 21503142)
- [Gabapentin co-treated with Pentylenetetrazole] affects the expression of CYP4D21 mRNA (PMID 21503142)
- [Pentylenetetrazole co-treated with Vigabatrin] affects the expression of CYP4D21 mRNA (PMID 21503142)
- [Valproic Acid co-treated with Pentylenetetrazole] affects the expression of CYP4D21 mRNA (PMID 21503142)
- [Gabapentin co-treated with Pentylenetetrazole] affects the expression of CYP4E2 mRNA (PMID 21503142)
- [Pentylenetetrazole co-treated with Vigabatrin] affects the expression of CYP4E2 mRNA (PMID 21503142)
- [Valproic Acid co-treated with Pentylenetetrazole] affects the expression of CYP4E2 mRNA (PMID 21503142)
- [Gabapentin co-treated with Pentylenetetrazole] affects the expression of CYP4G1 mRNA (PMID 21503142)
- [Pentylenetetrazole co-treated with Vigabatrin] affects the expression of CYP4P1 mRNA (PMID 21503142)
- [Valproic Acid co-treated with Pentylenetetrazole] affects the expression of CYP6A17 mRNA (PMID 21503142)
- [Pentylenetetrazole co-treated with Vigabatrin] affects the expression of CYP6A23 mRNA (PMID 21503142)
- [Ethosuximide co-treated with Pentylenetetrazole] affects the expression of CYP6A8 mRNA (PMID 21503142)
- [Gabapentin co-treated with Pentylenetetrazole] affects the expression of CYP6D5 mRNA (PMID 21503142)
- [Pentylenetetrazole co-treated with Vigabatrin] affects the expression of CYP6D5 mRNA (PMID 21503142)
- [Gabapentin co-treated with Pentylenetetrazole] affects the expression of CYP6G1 mRNA (PMID 21503142)
- [Pentylenetetrazole co-treated with Vigabatrin] affects the expression of CYP6G1 mRNA (PMID 21503142)
- [Valproic Acid co-treated with Pentylenetetrazole] affects the expression of CYP6G1 mRNA (PMID 21503142)
- [Gabapentin co-treated with Pentylenetetrazole] affects the expression of CYP9B1 mRNA (PMID 21503142)
- [Pentylenetetrazole co-treated with Vigabatrin] affects the expression of CYP9B1 mRNA (PMID 21503142)
- [Pentylenetetrazole co-treated with Vigabatrin] affects the expression of CYP9B2 mRNA (PMID 21503142)
- [Gabapentin co-treated with Pentylenetetrazole] affects the expression of CYP9F2 mRNA (PMID 21503142)
- [Pentylenetetrazole co-treated with Vigabatrin] affects the expression of CYP9F2 mRNA (PMID 21503142)
- [Valproic Acid co-treated with Pentylenetetrazole] affects the expression of CYP9F2 mRNA (PMID 21503142)
- [Pentylenetetrazole co-treated with Vigabatrin] affects the expression of CYP9F3 mRNA (PMID 21503142)
- [Pentylenetetrazole co-treated with Vigabatrin] affects the expression of CYS mRNA (PMID 21503142)
- [Pentylenetetrazole co-treated with Vigabatrin] affects the expression of CYSRS mRNA (PMID 21503142)
- [Pentylenetetrazole co-treated with Vigabatrin] affects the expression of CYT-B5 mRNA (PMID 21503142)
- [Gabapentin co-treated with Pentylenetetrazole] affects the expression of CYT-B5-R mRNA (PMID 21503142)
- [Pentylenetetrazole co-treated with Vigabatrin] affects the expression of CYT-B5-R mRNA (PMID 21503142)
- [Valproic Acid co-treated with Pentylenetetrazole] affects the expression of CYT-B5-R mRNA (PMID 21503142)
- [Pentylenetetrazole co-treated with Vigabatrin] affects the expression of DAT mRNA (PMID 21503142)
- [Pentylenetetrazole co-treated with Vigabatrin] affects the expression of DCTN1-P150 mRNA (PMID 21503142)
- [Pentylenetetrazole co-treated with Vigabatrin] affects the expression of DDC mRNA (PMID 21503142)
- [Pentylenetetrazole co-treated with Vigabatrin] affects the expression of DESAT1 mRNA (PMID 21503142)
- [Pentylenetetrazole co-treated with Vigabatrin] affects the expression of DGKEPSILON mRNA (PMID 21503142)
- [Pentylenetetrazole co-treated with Vigabatrin] affects the expression of DHFR mRNA (PMID 21503142)
- [Gabapentin co-treated with Pentylenetetrazole] affects the expression of DHPD mRNA (PMID 21503142)
- [Gabapentin co-treated with Pentylenetetrazole] affects the expression of DHPR mRNA (PMID 21503142)
- [Pentylenetetrazole co-treated with Vigabatrin] affects the expression of DHPR mRNA (PMID 21503142)
- [Gabapentin co-treated with Pentylenetetrazole] affects the expression of DLT mRNA (PMID 21503142)
- [Pentylenetetrazole co-treated with Vigabatrin] affects the expression of DLT mRNA (PMID 21503142)
- [Pentylenetetrazole co-treated with Vigabatrin] affects the expression of DNASEII mRNA (PMID 21503142)
- [Pentylenetetrazole co-treated with Vigabatrin] affects the expression of DNC mRNA (PMID 21503142)
- [Pentylenetetrazole co-treated with Vigabatrin] affects the expression of DNT mRNA (PMID 21503142)
- [Pentylenetetrazole co-treated with Vigabatrin] affects the expression of DOA mRNA (PMID 21503142)
- [Pentylenetetrazole co-treated with Vigabatrin] affects the expression of DOD mRNA (PMID 21503142)
- [Pentylenetetrazole co-treated with Vigabatrin] affects the expression of DOK mRNA (PMID 21503142)
- [Gabapentin co-treated with Pentylenetetrazole] affects the expression of DP mRNA (PMID 21503142)
- [Pentylenetetrazole co-treated with Vigabatrin] affects the expression of DP mRNA (PMID 21503142)
- [Gabapentin co-treated with Pentylenetetrazole] affects the expression of DP1 mRNA (PMID 21503142)
- [Pentylenetetrazole co-treated with Vigabatrin] affects the expression of DP1 mRNA (PMID 21503142)
- [Pentylenetetrazole co-treated with Vigabatrin] affects the expression of DPCOAC mRNA (PMID 21503142)
- [Pentylenetetrazole co-treated with Vigabatrin] affects the expression of DRM mRNA (PMID 21503142)
- [Pentylenetetrazole co-treated with Vigabatrin] affects the expression of DRS mRNA (PMID 21503142)
- [Pentylenetetrazole co-treated with Vigabatrin] affects the expression of DRSL5 mRNA (PMID 21503142)
- [Pentylenetetrazole co-treated with Vigabatrin] affects the expression of E23 mRNA (PMID 21503142)
- [Pentylenetetrazole co-treated with Vigabatrin] affects the expression of EAAT1 mRNA (PMID 21503142)
- [Pentylenetetrazole co-treated with Vigabatrin] affects the expression of EB1 mRNA (PMID 21503142)
- [Pentylenetetrazole co-treated with Vigabatrin] affects the expression of EBPII mRNA (PMID 21503142)
- [Gabapentin co-treated with Pentylenetetrazole] affects the expression of EBPIII mRNA (PMID 21503142)
- [Pentylenetetrazole co-treated with Vigabatrin] affects the expression of EBPIII mRNA (PMID 21503142)
- [Valproic Acid co-treated with Pentylenetetrazole] affects the expression of EBPIII mRNA (PMID 21503142)
- [Pentylenetetrazole co-treated with Vigabatrin] affects the expression of EEF1ALPHA1 mRNA (PMID 21503142)
- [Valproic Acid co-treated with Pentylenetetrazole] affects the expression of EEF1ALPHA1 mRNA (PMID 21503142)
- [Gabapentin co-treated with Pentylenetetrazole] affects the expression of EEF1BETA mRNA (PMID 21503142)
- [Pentylenetetrazole co-treated with Vigabatrin] affects the expression of EEF1BETA mRNA (PMID 21503142)
- [Pentylenetetrazole co-treated with Vigabatrin] affects the expression of EEF5 mRNA (PMID 21503142)
- [Pentylenetetrazole co-treated with Vigabatrin] affects the expression of EIF3B mRNA (PMID 21503142)
- [Gabapentin co-treated with Pentylenetetrazole] affects the expression of EIF3I mRNA (PMID 21503142)
- [Pentylenetetrazole co-treated with Vigabatrin] affects the expression of EIF3J mRNA (PMID 21503142)
- [Pentylenetetrazole co-treated with Vigabatrin] affects the expression of EIF4B mRNA (PMID 21503142)
- [Pentylenetetrazole co-treated with Vigabatrin] affects the expression of EIF4E3 mRNA (PMID 21503142)
- [Pentylenetetrazole co-treated with Vigabatrin] affects the expression of EIF5B mRNA (PMID 21503142)
- [Gabapentin co-treated with Pentylenetetrazole] affects the expression of EIG71EE mRNA (PMID 21503142)
- [Pentylenetetrazole co-treated with Vigabatrin] affects the expression of EIG71EE mRNA (PMID 21503142)
- [Pentylenetetrazole co-treated with Vigabatrin] affects the expression of ELOB mRNA (PMID 21503142)
- [Pentylenetetrazole co-treated with Vigabatrin] affects the expression of ELOC mRNA (PMID 21503142)
- [Pentylenetetrazole co-treated with Vigabatrin] affects the expression of EMP mRNA (PMID 21503142)
- [Pentylenetetrazole co-treated with Vigabatrin] affects the expression of ENDOGI mRNA (PMID 21503142)
- [Pentylenetetrazole co-treated with Vigabatrin] affects the expression of ENO mRNA (PMID 21503142)
- [Pentylenetetrazole co-treated with Vigabatrin] affects the expression of ERF1 mRNA (PMID 21503142)
- [Pentylenetetrazole co-treated with Vigabatrin] affects the expression of ERP60 mRNA (PMID 21503142)
- [Pentylenetetrazole co-treated with Vigabatrin] affects the expression of EST-6 mRNA (PMID 21503142)
- [Pentylenetetrazole co-treated with Vigabatrin] affects the expression of ETS21C mRNA (PMID 21503142)
